MNXR132600: reaction in the MetaNetX namespace

Reaction: Enzyme-ligand complex = Ferredoxin-NADP(H) reductase + adenosine 2',5'-bisphosphate
Not balanced or not checked.
Compounds:
- Enzyme-ligand complex (MNXM162296; sabiorkM:29030)
- Ferredoxin-NADP(H) reductase (MNXM162836; sabiorkM:29151)
- adenosine 2',5'-bisphosphate (MNXM40270; chebi:194156), C10H11N5O10P2, charge -4, SMILES NC1=NC=NC2=C1N=CN2[C@@H]1O[C@H](COP(=O)([O-])[O-])[C@@H](O)[C@H]1OP(=O)([O-])[O-]

The same reaction in each source database:
- SABIO-RK 14072: Adenosine 2',5'-bisphosphate + Ferredoxin-NADP(H) reductase = Enzyme-ligand complex
